MNXR177038: hormone-sensitive lipase

Reaction: a monoglyceride + Carboxylates = Diacylglycerides + H2O
Not balanced or not checked.
EC numbers: 3.1.1.79 (hormone-sensitive lipase)

The same reaction in each source database:
- ModelSEED rxn24525 (hormone-sensitive lipase; HSL; RXN-7950.c; diacylglycerol acylhydrolase): H2O + Diacylglycerides = Carboxylates + Monoacylglycerols
